Relations of Homo sapiens 1-phosphatidyl-1D-myo-inositol 5-phosphate(3-) in Recon X, through Pathway Commons
The pairs below are inferred automatically from reactions and complexes. Any citations are for those, not for the pair itself.

1-phosphatidyl-1D-myo-inositol 5-phosphate(3-) is produced from 1-phosphatidyl-1D-myo-inositol 3,5-bisphosphate(5-) [PMID 7556092, 9043658, 9211928, 10224048, 10358929, 11493657 and 18 more]; 1-phosphatidyl-1D-myo-inositol 4,5-bisphosphate [PMID 7556092, 7567999, 7961848, 9043658, 9211928, 9295334 and 4 more]; 1-phosphatidyl-1D-myo-inositol(1-) [PMID 7556092, 9211928, 9367831, 9660759, 10231032, 10358929 and 4 more].
1-phosphatidyl-1D-myo-inositol 5-phosphate(3-) is used to produce 1-phosphatidyl-1D-myo-inositol 3,5-bisphosphate(5-) [PMID 7556092, 9043658, 9211928, 10358929, 11493657]; 1-phosphatidyl-1D-myo-inositol 4,5-bisphosphate [PMID 7556092, 7567999, 7961848, 9043658, 9211928, 9295334 and 6 more]; 1-phosphatidyl-1D-myo-inositol(1-) [PMID 7556092, 9211928, 9367831, 10231032, 10358929, 11493657]; ATP(4-) [PMID 9211928, 10231032, 10358929, 11493657].
1-phosphatidyl-1D-myo-inositol 5-phosphate(3-) reacts with ADP [PMID 9211928, 10231032, 10358929, 11493657]; hydrogenphosphate [PMID 7556092, 7567999, 9295334, 9356448, 11756679].